# TetR/AcrR family transcriptional regulator, regulator of biofilm formation and stress response
KEGG ortholog K23778
Symbol: rcdA

Functional classification:
* KEGG Orthology (KO) > Brite Hierarchies > Protein families: genetic information processing > Transcription factors
* Transcription factors > Prokaryotic type > Helix-turn-helix > TetR/AcrR family

Genes in model organisms:
* Escherichia coli K-12 MG1655: rcdA

Cross-references:
* COG: COG3226

References:
* Shimada T et al. A novel regulator RcdA of the csgD gene encoding the master regulator of biofilm formation in Escherichia coli. Microbiologyopen 1:381-94 (2012) doi:10.1002/mbo3.42
